(2E)-3-[(2R,3R)-3-hydroxybutan-2-yl]pent-2-enedioyl-[PedI polyketide synthase] (cpd48874) in ModelSEED biochemistry

formula C23H37N3O12PR2S, charge -1; SMILES *[NH2+][C@@H](COP(=O)([O-])OCC(C)(C)[C@@H](O)C(=O)NCCC(=O)NCCSC(=O)/C=C(\CC(=O)[O-])[C@@H](C)[C@@H](C)O)C(*)=O

MetaCyc PedI-intermediate-3

Formed in:
- 3-hydroxy-3-[(2S,3R)-3-hydroxybutan-2-yl]pentanedioyl-[PedI polyketide synthase] <=> H2O + (2E)-3-[(2R,3R)-3-hydroxybutan-2-yl]pent-2-enedioyl-[PedI polyketide synthase] (rxn57712)
Consumed in:
- H+ + (2E)-3-[(2R,3R)-3-hydroxybutan-2-yl]pent-2-enedioyl-[PedI polyketide synthase] <=> CO2 + (4R,5R)-5-hydroxy-4-methyl-3-methylidenehexanoyl-[PedI polyketide synthase] (rxn57485)